Caption: (A–D) Possible model of joint formation in developing limbs. Joint initiation occurs at the specific locations by diverting the chondrogenic differentiation pathway to a pathway leading to the formation of the interzone, which is followed by differentiation into a variety of joint components. (A) Joint initiation arises at a specific location within the mesenchymal condensations. (B) The loss of chondrogenic characters is demonstrated by a decreased level of Sox9, Col9, Col2, and Acan at the prospective joint sites. (C) c-Jun is essential for activating canonical Wnt activities during interzone formation by inducing expressions of Wnt9a and Wnt16. The expression of early interzone marker genes such as Autotaxin and Chordin is up-regulated in response to these signals. (D) c-Jun also contributes to maintaining the joint-specific environment during subsequent cavitation and the maturation of joints.
Paper: c-Jun is required for the specification of joint cell fates. Akinori Kan, et al. Genes Dev. 2013 Mar 1;27(5):514-524. PMC3605465, F7
Pathway figure: (A–D) Possible model of joint formation in developing limbs
